Pathway figure: Sialylation pathway in cells
Paper: Dysregulated Sialylation in Cancer: From Immunosuppressive Microenvironment to Siglec-Targeted Therapeutics. Yuecheng Zhang, et al. Biomolecules. 2025 Oct;15(10). PMC12564715, F2
Automatic matches of the figure's words to Homo sapiens gene names (unchecked): GNE, NEU2, NEU4, NEU3, NEU1, NANS, NANP, CMAS, GAL, SLC35A1, STS

Caption: Sialylation pathway in cells. The nucleotide glycan UDP-GlcNAc, the product of hexosamine pathway, is converted into ManNAc by UDP-GlcNAc 2-epimerase (whose encoding gene is GNE in humans). ManNAc is metabolic precursor for the synthesis of sialic acid and produces Neu5Ac in the cytosol, which then enters the nucleus to produce CMP-Neu5Ac. CMP-Neu5Acs are transported into Golgi where they are used by sialyltransferase to produce glycoproteins or glycolipids, respectively. Finally, sialic acids are recycled by neuraminidases, regenerating sialic acid monomers that can be re-used. The figure shows three types of sialylated glycans, which involve sialylated N-glycans, sialylated O-glycans and gangliosides
